GPR15 (G protein-coupled receptor 15)
Signalling relations curated in SPIKE. Organism: Homo sapiens.

Member of: Rhodopsin-gamma (family)
Interacts with: YWHAB (IP) [PMID 19691494]